mt-Ti (MGI:MGI:102484)
Organism: Mus musculus
Type: Gene Ontology causal activity model

Annotated activities:
- mt-Ti acts causally upstream of or within translational elongation [PMID 7332926]
- mt-Ti has triplet codon-amino acid adaptor activity [PMID 7332926]
Other statements:
- mt-Ti (located in mitochondrion) [PMID 7332926]